Pathway: L-tryptophan biosynthesis
Organism: Halobacterium salinarum (strain ATCC 29341 / DSM 671 / R1)

Class: Amino-acid biosynthesis

Sub-pathway: L-tryptophan from chorismate
Step 2 of 5: Anthranilate phosphoribosyltransferase, gene trpD (OE_3334R), UniProt B0R622, EC 2.4.2.18
  N-(5-phospho-beta-D-ribosyl)anthranilate + diphosphate = 5-phospho-alpha-D-ribose 1-diphosphate + anthranilate [RHEA:11768]
  Cofactors: Mg(2+)
  Evidence for the pathway: by sequence model
Step 3 of 5: N-(5'-phosphoribosyl)anthranilate isomerase, gene trpF (OE_3333R), UniProt B0R621, EC 5.3.1.24
  N-(5-phospho-beta-D-ribosyl)anthranilate = 1-(2-carboxyphenylamino)-1-deoxy-D-ribulose 5-phosphate [RHEA:21540]
  Evidence for the pathway: by sequence model
Step 5 of 5: Tryptophan synthase alpha chain, gene trpA (OE_1471F), UniProt B0R333, EC 4.2.1.20
  (1S,2R)-1-C-(indol-3-yl)glycerol 3-phosphate + L-serine = D-glyceraldehyde 3-phosphate + L-tryptophan + H2O [RHEA:10532]
  Function: The alpha subunit is responsible for the aldol cleavage of indoleglycerol phosphate to indole and glyceraldehyde 3-phosphate.
  Evidence for the pathway: by sequence model
Step 5 of 5: Tryptophan synthase beta chain, gene trpB (OE_1470F), UniProt B0R332, EC 4.2.1.20
  (1S,2R)-1-C-(indol-3-yl)glycerol 3-phosphate + L-serine = D-glyceraldehyde 3-phosphate + L-tryptophan + H2O [RHEA:10532]
  Cofactors: pyridoxal 5'-phosphate
  Function: The beta subunit is responsible for the synthesis of L-tryptophan from indole and L-serine.
  Evidence for the pathway: by sequence model
